Hayer2005_AMPAR_traff_model0 (BioModels MODEL9086207764) (part 2 of 7)

Publication: PMID 16110334

8. CaMKII_slash_CaMKII_minus_diss_minus_CaM: CaMKII_slash_CaMKII_minus_CaM_minus_PSD [geometry_sbo_1_sbc_] <=> CaM_slash_CaM_minus_Ca4_minus_PSD [geometry_sbo_1_sbc_] + CaMKII_slash_CaMKII_minus_PSD [geometry_sbo_1_sbc_]
   rate = kf * CaMKII_slash_CaMKII_minus_CaM_minus_PSD - kb * CaM_slash_CaM_minus_Ca4_minus_PSD * CaMKII_slash_CaMKII_minus_PSD
   with kf = 5e-17 litre second^-1, kb = 0 litre^2 10^-6 mole^-1 second^-1
9. CaMKII_slash_CaMKII_minus_bind_minus_CaM_minus_PSD: CaMKII_slash_CaMKII_minus_PSD [geometry_sbo_1_sbc_] + CaM_slash_CaM_minus_Ca4_minus_PSD [geometry_sbo_1_sbc_] <=> CaMKII_slash_CaMKII_minus_CaM_minus_PSD [geometry_sbo_1_sbc_]
   rate = kf * CaMKII_slash_CaMKII_minus_PSD * CaM_slash_CaM_minus_Ca4_minus_PSD - kb * CaMKII_slash_CaMKII_minus_CaM_minus_PSD
   with kf = 4.99998e-16 litre^2 10^-6 mole^-1 second^-1, kb = 0 litre second^-1
10. CaMKII_slash_CaMKII_minus_thr286_minus_bind_minus_CaM_minus_PSD: CaMKII_slash_CaMKII_minus_thr286_minus_PSD [geometry_sbo_1_sbc_] + CaM_slash_CaM_minus_Ca4_minus_PSD [geometry_sbo_1_sbc_] <=> CaMKII_slash_CaMKII_minus_thr286_minus_CaM_minus_PSD [geometry_sbo_1_sbc_]
   rate = kf * CaMKII_slash_CaMKII_minus_thr286_minus_PSD * CaM_slash_CaM_minus_Ca4_minus_PSD - kb * CaMKII_slash_CaMKII_minus_thr286_minus_CaM_minus_PSD
   with kf = 1.00002e-14 litre^2 10^-6 mole^-1 second^-1, kb = 1e-18 litre second^-1
   Same values as for the main compartment Can the main compartment pool of Ca/CaM be used?
11. CaM_slash_CaM_minus_TR2_minus_bind_minus_Ca: CaM_slash_CaM [geometry] + 2 Ca [geometry] <=> CaM_slash_CaM_minus_TR2_minus_Ca2 [geometry]
   rate = kf * CaM_slash_CaM * Ca^2 - kb * CaM_slash_CaM_minus_TR2_minus_Ca2
   with kf = 6.47991e-15 litre^3 10^-6 mole^-2 second^-1, kb = 6.48e-15 litre second^-1
   Lets use the fast rate consts here. Since the rates are so different, I am not sure whether the order is relevant. These correspond to the TR2C fragment. We use the Martin et al rates here, plus the Drabicowski binding consts. All are scaled by 3X to cell temp. kf = 2e-10 kb = 72 Stemmer & Klee: K1=.9, K2=1.1. Assume 1.0uM for both. kb/kf=3.6e11. If kb=72, kf = 2e-10 (Exactly the same !)....
12. CaM_slash_CaM_minus_TR2_minus_Ca2_minus_bind_minus_Ca: CaM_slash_CaM_minus_TR2_minus_Ca2 [geometry] + Ca [geometry] <=> CaM_slash_CaM_minus_Ca3 [geometry]
   rate = kf * CaM_slash_CaM_minus_TR2_minus_Ca2 * Ca - kb * CaM_slash_CaM_minus_Ca3
   with kf = 3.24002e-16 litre^2 10^-6 mole^-1 second^-1, kb = 9e-16 litre second^-1
   K3 = 21.5, K4 = 2.8. Assuming that the K4 step happens first, we get kb/kf = 2.8 uM = 1.68e6 so kf =6e-6 assuming kb = 10
13. CaM_slash_neurogranin_minus_bind_minus_CaM: CaM_slash_neurogranin [geometry] + CaM_slash_CaM [geometry] <=> CaM_slash_neurogranin_minus_CaM [geometry]
   rate = kf * CaM_slash_neurogranin * CaM_slash_CaM - kb * CaM_slash_neurogranin_minus_CaM
   with kf = 2.70002e-17 litre^2 10^-6 mole^-1 second^-1, kb = 9e-17 litre second^-1
   Surprisingly, no direct info on rates from neurogranin at this time. These rates are based on GAP-43 binding studies. As GAP-43 and neurogranin share near identity in the CaM/PKC binding regions, and also similarity in phosph and dephosph rates, I am borrowing GAP-43 kinetic info. See Alexander et al JBC 262:13 6108-6113 1987
14. CaM_slash_dephosph_minus_neurogranin: CaM_slash_neurogranin_star_ [geometry] <=> CaM_slash_neurogranin [geometry]
   rate = kf * CaM_slash_neurogranin_star_ - kb * CaM_slash_neurogranin
   with kf = 4.5e-19 litre second^-1, kb = 0 litre second^-1
   This is put in to keep the basal levels of neurogranin* experimentally reasonable. From various papers, specially Ramakers et al JBC 270:23 1995 13892-13898, it looks like the basal level of phosph is between 20 and 40%. I est around 25 % The kf of 0.005 gives around this level at basal PKC activity levels of 0.1 uM active PKC.
15. CaM_slash_CaM_minus_TR2_minus_bind_minus_Ca_minus_PSD: CaM_slash_CaM_minus_PSD [geometry_sbo_1_sbc_] + 2 Ca_minus_PSD [geometry_sbo_1_sbc_] <=> CaM_slash_CaM_minus_TR2_minus_Ca2_minus_PSD [geometry_sbo_1_sbc_]
   rate = kf * CaM_slash_CaM_minus_PSD * Ca_minus_PSD^2 - kb * CaM_slash_CaM_minus_TR2_minus_Ca2_minus_PSD
   with kf = 7.2e-16 litre^3 10^-6 mole^-2 second^-1, kb = 7.2e-16 litre second^-1
   Lets use the fast rate consts here. Since the rates are so different, I am not sure whether the order is relevant. These correspond to the TR2C fragment. We use the Martin et al rates here, plus the Drabicowski binding consts. All are scaled by 3X to cell temp. kf = 2e-10 kb = 72 Stemmer & Klee: K1=.9, K2=1.1. Assume 1.0uM for both. kb/kf=3.6e11. If kb=72, kf = 2e-10 (Exactly the same !)....
16. CaM_slash_CaM_minus_TR2_minus_Ca2_minus_bind_minus_Ca_minus_PSD: CaM_slash_CaM_minus_TR2_minus_Ca2_minus_PSD [geometry_sbo_1_sbc_] + Ca_minus_PSD [geometry_sbo_1_sbc_] <=> CaM_slash_CaM_minus_Ca3_minus_PSD [geometry_sbo_1_sbc_]
   rate = kf * CaM_slash_CaM_minus_TR2_minus_Ca2_minus_PSD * Ca_minus_PSD - kb * CaM_slash_CaM_minus_Ca3_minus_PSD
   with kf = 3.6e-17 litre^2 10^-6 mole^-1 second^-1, kb = 1e-16 litre second^-1
   K3 = 21.5, K4 = 2.8. Assuming that the K4 step happens first, we get kb/kf = 2.8 uM = 1.68e6 so kf =6e-6 assuming kb = 10
17. CaM_slash_CaM_minus_Ca3_minus_bind_minus_Ca_minus_PSD: CaM_slash_CaM_minus_Ca3_minus_PSD [geometry_sbo_1_sbc_] + Ca_minus_PSD [geometry_sbo_1_sbc_] <=> CaM_slash_CaM_minus_Ca4_minus_PSD [geometry_sbo_1_sbc_]
   rate = kf * CaM_slash_CaM_minus_Ca3_minus_PSD * Ca_minus_PSD - kb * CaM_slash_CaM_minus_Ca4_minus_PSD
   with kf = 4.65012e-18 litre^2 10^-6 mole^-1 second^-1, kb = 1e-16 litre second^-1
   Use K3 = 21.5 uM here from Stemmer and Klee table 3. kb/kf =21.5 * 6e5 so kf = 7.75e-7, kb = 10
18. CaM_slash_neurogranin_minus_bind_minus_CaM_PSD: CaM_slash_neurogranin_PSD [geometry_sbo_1_sbc_] + CaM_slash_CaM_minus_PSD [geometry_sbo_1_sbc_] <=> CaM_slash_neurogranin_minus_CaM_PSD [geometry_sbo_1_sbc_]
   rate = kf * CaM_slash_neurogranin_PSD * CaM_slash_CaM_minus_PSD - kb * CaM_slash_neurogranin_minus_CaM_PSD
   with kf = 3e-18 litre^2 10^-6 mole^-1 second^-1, kb = 1e-17 litre second^-1
   Surprisingly, no direct info on rates from neurogranin at this time. These rates are based on GAP-43 binding studies. As GAP-43 and neurogranin share near identity in the CaM/PKC binding regions, and also similarity in phosph and dephosph rates, I am borrowing GAP-43 kinetic info. See Alexander et al JBC 262:13 6108-6113 1987
19. CaM_slash_dephosph_minus_neurogranin_PSD: CaM_slash_neurogranin_star__PSD [geometry_sbo_1_sbc_] <=> CaM_slash_neurogranin_PSD [geometry_sbo_1_sbc_]
   rate = kf * CaM_slash_neurogranin_star__PSD - kb * CaM_slash_neurogranin_PSD
   with kf = 5e-20 litre second^-1, kb = 0 litre second^-1
   This is put in to keep the basal levels of neurogranin* experimentally reasonable. From various papers, specially Ramakers et al JBC 270:23 1995 13892-13898, it looks like the basal level of phosph is between 20 and 40%. I est around 25 % The kf of 0.005 gives around this level at basal PKC activity levels of 0.1 uM active PKC.
20. CaM_slash_CaM_minus_Ca3_minus_bind_minus_Ca: CaM_slash_CaM_minus_Ca3 [geometry] + Ca [geometry] <=> CaM_slash_CaM_minus_Ca4 [geometry]
   rate = kf * CaM_slash_CaM_minus_Ca3 * Ca - kb * CaM_slash_CaM_minus_Ca4
   with kf = 4.18499e-17 litre^2 10^-6 mole^-1 second^-1, kb = 9e-16 litre second^-1
   Use K3 = 21.5 uM here from Stemmer and Klee table 3. kb/kf =21.5 * 6e5 so kf = 7.75e-7, kb = 10
21. CaM_slash_equilib: CaM_slash_CaM_minus_Ca4_minus_PSD [geometry_sbo_1_sbc_] <=> CaM_slash_CaM_minus_Ca4 [geometry]
   rate = kf * CaM_slash_CaM_minus_Ca4_minus_PSD - kb * CaM_slash_CaM_minus_Ca4
   with kf = 5.4e-15 litre second^-1, kb = 5.4e-15 litre second^-1
   Diffusional equilibrium between PSD- and cytosolic compartment. According to D. Bary in Cell Movements 2nd ed 2001 D for proteins is 5e-7 cm^2/s giving 10 ms for a translocation of 1 um.
22. PP1_slash_Inact_minus_PP1: PP1_slash_I1_star_ [geometry] + PP1_slash_PP1_minus_active [geometry] <=> PP1_slash_PP1_minus_I1_star_ [geometry]
   rate = kf * PP1_slash_I1_star_ * PP1_slash_PP1_minus_active - kb * PP1_slash_PP1_minus_I1_star_
   with kf = 4.49983e-14 litre^2 10^-6 mole^-1 second^-1, kb = 9e-18 litre second^-1
   K inhib = 1nM from Cohen Ann Rev Bioch 1989, 4 nM from Foukes et al Assume 2 nM. kf /kb = 8.333e-4
23. PP1_slash_dissoc_minus_PP1_minus_I1: PP1_slash_PP1_minus_I1 [geometry] <=> PP1_slash_PP1_minus_active [geometry] + PP1_slash_I1 [geometry]
   rate = kf * PP1_slash_PP1_minus_I1 - kb * PP1_slash_PP1_minus_active * PP1_slash_I1
   with kf = 9e-17 litre second^-1, kb = 0 litre^2 10^-6 mole^-1 second^-1
   Let us assume that the equil in this case is very far over to the right. This is probably safe.
24. PP2B_slash_Ca_minus_bind_minus_CaNAB_minus_Ca2: 2 Ca [geometry] + PP2B_slash_CaNAB_minus_Ca2 [geometry] <=> PP2B_slash_CaNAB_minus_Ca4 [geometry]
   rate = kf * Ca^2 * PP2B_slash_CaNAB_minus_Ca2 - kb * PP2B_slash_CaNAB_minus_Ca4
   with kf = 3.24008e-16 litre^3 10^-6 mole^-2 second^-1, kb = 9e-17 litre second^-1
   This process is probably much more complicated and involves CaM. However, as I can\'t find detailed info I am bundling this into a single step. Based on Steemer and Klee pg 6863, the Kact is 0.5 uM. kf/kb = 1/(0.5 * 6e5)^2 = 1.11e-11
25. PP2B_slash_Ca_minus_bind_minus_CaNAB: PP2B_slash_CaNAB [geometry] + 2 Ca [geometry] <=> PP2B_slash_CaNAB_minus_Ca2 [geometry]
   rate = kf * PP2B_slash_CaNAB * Ca^2 - kb * PP2B_slash_CaNAB_minus_Ca2
   with kf = 9.0072e-13 litre^3 10^-6 mole^-2 second^-1, kb = 9e-17 litre second^-1
   going on the experience with CaM, we put the fast (high affinity) sites first. We only know (Stemmer and Klee) that the affinity is < 70 nM. Assuming 10 nM at first, we get kf = 2.78e-8, kb = 1. Try 20 nM. kf = 7e-9, kb = 1.
26. PP2B_slash_CaMCa4_minus_bind_minus_CaNAB: CaM_slash_CaM_minus_Ca4 [geometry] + PP2B_slash_CaNAB_minus_Ca4 [geometry] <=> PP2B_slash_CaM_Ca_n_minus_CaNAB [geometry]
   rate = kf * CaM_slash_CaM_minus_Ca4 * PP2B_slash_CaNAB_minus_Ca4 - kb * PP2B_slash_CaM_Ca_n_minus_CaNAB
   with kf = 5.39995e-14 litre^2 10^-6 mole^-1 second^-1, kb = 9e-17 litre second^-1
27. PKA_slash_cAMP_minus_bind_minus_site_minus_B1: PKA_slash_R2C2 [geometry] + AC_slash_cAMP [geometry] <=> PKA_slash_R2C2_minus_cAMP [geometry]
   rate = kf * PKA_slash_R2C2 * AC_slash_cAMP - kb * PKA_slash_R2C2_minus_cAMP
   with kf = 4.86e-15 litre^2 10^-6 mole^-1 second^-1, kb = 2.97e-15 litre second^-1
   Hasler et al FASEB J 6:2734-2741 1992 say Kd =1e-7M for type II, 5.6e-8 M for type I. Take mean which comes to 2e-13 #/cell Smith et al PNAS USA 78:3 1591-1595 1981 have better data. First kf/kb=2.1e7/M = 3.5e-5 (#/cell). Ogreid and Doskeland Febs Lett 129:2 287-292 1981 have figs suggesting time course of complete assoc is < 1 min.
28. PKA_slash_cAMP_minus_bind_minus_site_minus_B2: PKA_slash_R2C2_minus_cAMP [geometry] + AC_slash_cAMP [geometry] <=> PKA_slash_R2C2_minus_cAMP2 [geometry]
   rate = kf * PKA_slash_R2C2_minus_cAMP * AC_slash_cAMP - kb * PKA_slash_R2C2_minus_cAMP2
   with kf = 4.86e-15 litre^2 10^-6 mole^-1 second^-1, kb = 2.97e-15 litre second^-1
   For now let us set this to the same Km (1e-7M) as site B. This gives kf/kb = .7e-7M * 1e6 / (6e5^2) : 1/(6e5^2) = 2e-13:2.77e-12 Smith et al have better values. They say that this is cooperative, so the consts are now kf/kb =8.3e-4
29. PKA_slash_cAMP_minus_bind_minus_site_minus_A1: PKA_slash_R2C2_minus_cAMP2 [geometry] + AC_slash_cAMP [geometry] <=> PKA_slash_R2C2_minus_cAMP3 [geometry]
   rate = kf * PKA_slash_R2C2_minus_cAMP2 * AC_slash_cAMP - kb * PKA_slash_R2C2_minus_cAMP3
   with kf = 6.75005e-15 litre^2 10^-6 mole^-1 second^-1, kb = 9.9e-15 litre second^-1
30. PKA_slash_cAMP_minus_bind_minus_site_minus_A2: AC_slash_cAMP [geometry] + PKA_slash_R2C2_minus_cAMP3 [geometry] <=> PKA_slash_R2C2_minus_cAMP4 [geometry]
   rate = kf * AC_slash_cAMP * PKA_slash_R2C2_minus_cAMP3 - kb * PKA_slash_R2C2_minus_cAMP4
   with kf = 6.75005e-15 litre^2 10^-6 mole^-1 second^-1, kb = 2.925e-15 litre second^-1
31. PKA_slash_Release_minus_C1: PKA_slash_R2C2_minus_cAMP4 [geometry] <=> PKA_slash_PKA_minus_active [geometry] + PKA_slash_R2C_minus_cAMP4 [geometry]
   rate = kf * PKA_slash_R2C2_minus_cAMP4 - kb * PKA_slash_PKA_minus_active * PKA_slash_R2C_minus_cAMP4
   with kf = 5.4e-15 litre second^-1, kb = 1.61998e-15 litre^2 10^-6 mole^-1 second^-1
   This has to be fast, as the activation of PKA by cAMP is also fast. kf was 10
32. PKA_slash_Release_minus_C2: PKA_slash_R2C_minus_cAMP4 [geometry] <=> PKA_slash_PKA_minus_active [geometry] + PKA_slash_R2_minus_cAMP4 [geometry]
   rate = kf * PKA_slash_R2C_minus_cAMP4 - kb * PKA_slash_PKA_minus_active * PKA_slash_R2_minus_cAMP4
   with kf = 5.4e-15 litre second^-1, kb = 1.61998e-15 litre^2 10^-6 mole^-1 second^-1
33. PKA_slash_inhib_minus_PKA: PKA_slash_PKA_minus_active [geometry] + PKA_slash_PKA_minus_inhibitor [geometry] <=> PKA_slash_inhibited_minus_PKA [geometry]
   rate = kf * PKA_slash_PKA_minus_active * PKA_slash_PKA_minus_inhibitor - kb * PKA_slash_inhibited_minus_PKA
   with kf = 5.39995e-15 litre^2 10^-6 mole^-1 second^-1, kb = 9e-17 litre second^-1
   This has to be set to zero for matching the expts in vitro. In vivo we need to consider the inhibition though. kf = 1e-5 kb = 1
34. AC_slash_CaM_minus_bind_minus_AC1: CaM_slash_CaM_minus_Ca4 [geometry] + AC_slash_AC1 [geometry] <=> AC_slash_AC1_minus_CaM [geometry]
   rate = kf * CaM_slash_CaM_minus_Ca4 * AC_slash_AC1 - kb * AC_slash_AC1_minus_CaM
   with kf = 4.49997e-15 litre^2 10^-6 mole^-1 second^-1, kb = 9e-17 litre second^-1
   Half-max at 20 nM CaM (Tang et al JBC 266:13 8595-8603 1991 kb/kf = 20 nM = 12000 #/cell so kf = kb/12000 = kb * 8.333e-5
35. AC_slash_dephosph_minus_AC2: AC_slash_AC2_star_ [geometry] <=> AC_slash_AC2 [geometry]
   rate = kf * AC_slash_AC2_star_ - kb * AC_slash_AC2
   with kf = 9e-18 litre second^-1, kb = 0 litre second^-1
   Random rate.
36. AC_slash_dephosph_minus_PDE: AC_slash_cAMP_minus_PDE_star_ [geometry] <=> AC_slash_cAMP_minus_PDE [geometry]
   rate = kf * AC_slash_cAMP_minus_PDE_star_ - kb * AC_slash_cAMP_minus_PDE
   with kf = 9e-19 litre second^-1, kb = 0 litre second^-1
   The rates for this are poorly constrained. In adipocytes (probably a different PDE) the dephosphorylation is complete within 15 min, but there are no intermediate time points so it could be much faster. Identity of phosphatase etc is still unknown.
37. AC_slash_CaM_bind_PDE1: AC_slash_PDE1 [geometry] + CaM_slash_CaM_minus_Ca4 [geometry] <=> AC_slash_CaM_dot_PDE1 [geometry]
   rate = kf * AC_slash_PDE1 * CaM_slash_CaM_minus_Ca4 - kb * AC_slash_CaM_dot_PDE1
   with kf = 6.47984e-14 litre^2 10^-6 mole^-1 second^-1, kb = 4.5e-16 litre second^-1
   For olf epi PDE1, affinity is 7 nM. Assume same for brain. Reaction should be pretty fast. Assume kb = 5/sec. Then kf = 5 / (0.007 * 6e5) = 1.2e-3
38. AC_slash_cAMP_diffusion: AC_slash_cAMP [geometry] <=> AC_slash_cAMP_in_dend [geometry_sbo_2_sbc_]
   rate = kf * AC_slash_cAMP - kb * AC_slash_cAMP_in_dend
   with kf = 2.7e-14 litre second^-1, kb = 2.7e-14 litre second^-1
   Represents diffusion, from a volume of 9e-20 to 5e-18. Assuming neck dimensions of 0.1 x 0.1 microns, this works out to a diffusion const of about 270 um^2/sec, which is pretty conservative. It is what cAMP does in frog cilia.
39. PP1_PSD_slash_dissoc_minus_PP1_minus_I1: PP1_PSD_slash_PP1_minus_I1 [geometry_sbo_1_sbc_] <=> PP1_PSD_slash_I1 [geometry_sbo_1_sbc_] + PP1_PSD_slash_PP1_minus_active_PSD [geometry_sbo_1_sbc_]
   rate = kf * PP1_PSD_slash_PP1_minus_I1 - kb * PP1_PSD_slash_I1 * PP1_PSD_slash_PP1_minus_active_PSD
   with kf = 1e-17 litre second^-1, kb = 0 litre^2 10^-6 mole^-1 second^-1
   Let us assume that the equil in this case is very far over to the right. This is probably safe.
40. PP1_PSD_slash_Inact_minus_PP1: PP1_PSD_slash_I1_star_ [geometry_sbo_1_sbc_] + PP1_PSD_slash_PP1_minus_active_PSD [geometry_sbo_1_sbc_] <=> PP1_PSD_slash_PP1_minus_I1_star_ [geometry_sbo_1_sbc_]
   rate = kf * PP1_PSD_slash_I1_star_ * PP1_PSD_slash_PP1_minus_active_PSD - kb * PP1_PSD_slash_PP1_minus_I1_star_
   with kf = 4.9998e-15 litre^2 10^-6 mole^-1 second^-1, kb = 1e-18 litre second^-1
   K inhib = 1nM from Cohen Ann Rev Bioch 1989, 4 nM from Foukes et al Assume 2 nM. kf /kb = 8.333e-4
41. AMPAR_slash_recycle_star__star_: AMPAR_memb_slash_A831_star__B831_star_ [geometry_sbo_1_sbc_] <=> AMPAR_slash_A831_star__B831_star_ [geometry] + AMPAR_memb_slash_Anchor [geometry_sbo_1_sbc_]
   rate = kf * AMPAR_memb_slash_A831_star__B831_star_ - kb * AMPAR_slash_A831_star__B831_star_ * AMPAR_memb_slash_Anchor
   with kf = 8e-21 litre second^-1, kb = 0 litre^2 10^-6 mole^-1 second^-1
42. AMPAR_slash_recycle__star_: AMPAR_memb_slash_A_B831_star_ [geometry_sbo_1_sbc_] <=> AMPAR_slash_A_B831_star_ [geometry] + AMPAR_memb_slash_Anchor [geometry_sbo_1_sbc_]
   rate = kf * AMPAR_memb_slash_A_B831_star_ - kb * AMPAR_slash_A_B831_star_ * AMPAR_memb_slash_Anchor
   with kf = 8e-21 litre second^-1, kb = 0 litre^2 10^-6 mole^-1 second^-1
43. AMPAR_slash_recycle_star__: AMPAR_memb_slash_A831_star__B [geometry_sbo_1_sbc_] <=> AMPAR_slash_A831_star__B [geometry] + AMPAR_memb_slash_Anchor [geometry_sbo_1_sbc_]
   rate = kf * AMPAR_memb_slash_A831_star__B - kb * AMPAR_slash_A831_star__B * AMPAR_memb_slash_Anchor
   with kf = 8e-21 litre second^-1, kb = 0 litre^2 10^-6 mole^-1 second^-1
44. AMPAR_slash_recycle__: AMPAR_memb_slash_A_B [geometry_sbo_1_sbc_] <=> AMPAR_slash_A_B [geometry] + AMPAR_memb_slash_Anchor [geometry_sbo_1_sbc_]
   rate = kf * AMPAR_memb_slash_A_B - kb * AMPAR_slash_A_B * AMPAR_memb_slash_Anchor
   with kf = 8e-21 litre second^-1, kb = 0 litre^2 10^-6 mole^-1 second^-1
45. AMPAR_slash_exo_reg_star__star_: AMPAR_slash_A835_star_845_star__B835_star_845_star_ [geometry] + AMPAR_memb_slash_Anchor [geometry_sbo_1_sbc_] <=> AMPAR_memb_slash_A835_star_845_star__B835_star_845_star_ [geometry_sbo_1_sbc_]
   rate = kf * AMPAR_slash_A835_star_845_star__B835_star_845_star_ * AMPAR_memb_slash_Anchor - kb * AMPAR_memb_slash_A835_star_845_star__B835_star_845_star_
   with kf = 1.08e-19 litre^2 10^-6 mole^-1 second^-1, kb = 8e-20 litre second^-1
46. AMPAR_slash_exo_reg__star_: AMPAR_slash_A845_star__B831_star_845_star_ [geometry] + AMPAR_memb_slash_Anchor [geometry_sbo_1_sbc_] <=> AMPAR_memb_slash_A845_star__B831_star_845_star_ [geometry_sbo_1_sbc_]
   rate = kf * AMPAR_slash_A845_star__B831_star_845_star_ * AMPAR_memb_slash_Anchor - kb * AMPAR_memb_slash_A845_star__B831_star_845_star_
   with kf = 1.08e-19 litre^2 10^-6 mole^-1 second^-1, kb = 8e-20 litre second^-1
47. AMPAR_slash_exo_reg_star__: AMPAR_slash_A831_star_845_star__B845_star_ [geometry] + AMPAR_memb_slash_Anchor [geometry_sbo_1_sbc_] <=> AMPAR_memb_slash_A831_star_845_star__B845_star_ [geometry_sbo_1_sbc_]
   rate = kf * AMPAR_slash_A831_star_845_star__B845_star_ * AMPAR_memb_slash_Anchor - kb * AMPAR_memb_slash_A831_star_845_star__B845_star_
   with kf = 1.08e-19 litre^2 10^-6 mole^-1 second^-1, kb = 8e-20 litre second^-1
48. AMPAR_slash_exo_reg__: AMPAR_slash_A845_star__B845_star_ [geometry] + AMPAR_memb_slash_Anchor [geometry_sbo_1_sbc_] <=> AMPAR_memb_slash_A845_star__B845_star_ [geometry_sbo_1_sbc_]
   rate = kf * AMPAR_slash_A845_star__B845_star_ * AMPAR_memb_slash_Anchor - kb * AMPAR_memb_slash_A845_star__B845_star_
   with kf = 1.08e-19 litre^2 10^-6 mole^-1 second^-1, kb = 8e-20 litre second^-1
   Exo rates are scaled from earlier model versions to account for binding of anchor. We have about 200 molecules of anchor in the whole model. Here we select rates to give us a max of about 150 molecules of GluR at the synapse.
49. AMPAR_slash_endo_const: AMPAR_memb_slash_GluR23_M [geometry_sbo_1_sbc_] <=> AMPAR_slash_GluR23_I [geometry]
   rate = kf * AMPAR_memb_slash_GluR23_M - kb * AMPAR_slash_GluR23_I
   with kf = 3.5e-21 litre second^-1, kb = 1.26e-19 litre second^-1
50. PKC_minus_stoch_minus_input: PKC_minus_control [geometry] <=> PKC_minus_active [geometry]
   rate = kf * PKC_minus_control - kb * PKC_minus_active
   with kf = 2.25e-16 litre second^-1, kb = 2.25e-16 litre second^-1
51. Ca_stoch_cyt: Ca_control_cyt [geometry] <=> Ca [geometry]
   rate = kf * Ca_control_cyt - kb * Ca
   with kf = 9e-15 litre second^-1, kb = 9e-15 litre second^-1
52. Ca_stoch_PSD: Ca_control_PSD [geometry_sbo_1_sbc_] <=> Ca_minus_PSD [geometry_sbo_1_sbc_]
   rate = kf * Ca_control_PSD - kb * Ca_minus_PSD
   with kf = 1e-15 litre second^-1, kb = 1e-15 litre second^-1
53. CaMKII_slash_tot_CaM_CaMKII_slash_CaM_act_305_1: CaMKII_slash_CaMKII_minus_thr286 [geometry] + CaMKII_slash_tot_CaM_CaMKII [geometry] <=> CaMKII_slash_tot_CaM_CaMKII_slash_CaM_act_305_slash_CaM_act_305_cplx [geometry]
   rate = k1 * CaMKII_slash_CaMKII_minus_thr286 * CaMKII_slash_tot_CaM_CaMKII - k2 * CaMKII_slash_tot_CaM_CaMKII_slash_CaM_act_305_slash_CaM_act_305_cplx
   with k1 = 2.37673e-17 litre^2 10^-6 mole^-1 second^-1, k2 = 2.16e-15 litre second^-1
   Rates from autocamtide phosphorylation, from Hanson and Schulman JBC 267:24 17216-17224 1992. Jan 1 1998: Speed up 12x to match fig 5.
54. CaMKII_slash_tot_CaM_CaMKII_slash_CaM_act_305_2: CaMKII_slash_tot_CaM_CaMKII_slash_CaM_act_305_slash_CaM_act_305_cplx [geometry] => CaMKII_slash_CaMKII_star__star__star_ [geometry] + CaMKII_slash_tot_CaM_CaMKII [geometry]
   rate = k3 * CaMKII_slash_tot_CaM_CaMKII_slash_CaM_act_305_slash_CaM_act_305_cplx
   with k3 = 5.4e-16 litre second^-1
55. CaMKII_slash_tot_CaM_CaMKII_slash_CaM_act_286_1: CaMKII_slash_CaMKII_minus_CaM [geometry] + CaMKII_slash_tot_CaM_CaMKII [geometry] <=> CaMKII_slash_tot_CaM_CaMKII_slash_CaM_act_286_slash_CaM_act_286_cplx [geometry]
   rate = k1 * CaMKII_slash_CaMKII_minus_CaM * CaMKII_slash_tot_CaM_CaMKII - k2 * CaMKII_slash_tot_CaM_CaMKII_slash_CaM_act_286_slash_CaM_act_286_cplx
   with k1 = 1.9806e-18 litre^2 10^-6 mole^-1 second^-1, k2 = 1.8e-16 litre second^-1
56. CaMKII_slash_tot_CaM_CaMKII_slash_CaM_act_286_2: CaMKII_slash_tot_CaM_CaMKII_slash_CaM_act_286_slash_CaM_act_286_cplx [geometry] => CaMKII_slash_CaMKII_minus_thr286_star__minus_CaM [geometry] + CaMKII_slash_tot_CaM_CaMKII [geometry]
   rate = k3 * CaMKII_slash_tot_CaM_CaMKII_slash_CaM_act_286_slash_CaM_act_286_cplx
   with k3 = 4.5e-17 litre second^-1
57. CaMKII_slash_tot_autonomous_CaMKII_slash_auton_305_1: CaMKII_slash_CaMKII_minus_thr286 [geometry] + CaMKII_slash_tot_autonomous_CaMKII [geometry] <=> CaMKII_slash_tot_autonomous_CaMKII_slash_auton_305_slash_auton_305_cplx [geometry]
   rate = k1 * CaMKII_slash_CaMKII_minus_thr286 * CaMKII_slash_tot_autonomous_CaMKII - k2 * CaMKII_slash_tot_autonomous_CaMKII_slash_auton_305_slash_auton_305_cplx
   with k1 = 1.54286e-17 litre^2 10^-6 mole^-1 second^-1, k2 = 2.16e-15 litre second^-1
   See Hanson and Schulman again, for afterburst rates of phosph.
58. CaMKII_slash_tot_autonomous_CaMKII_slash_auton_305_2: CaMKII_slash_tot_autonomous_CaMKII_slash_auton_305_slash_auton_305_cplx [geometry] => CaMKII_slash_CaMKII_star__star__star_ [geometry] + CaMKII_slash_tot_autonomous_CaMKII [geometry]
   rate = k3 * CaMKII_slash_tot_autonomous_CaMKII_slash_auton_305_slash_auton_305_cplx
   with k3 = 5.4e-16 litre second^-1
59. CaMKII_slash_tot_autonomous_CaMKII_slash_auton_286_1: CaMKII_slash_CaMKII_minus_CaM [geometry] + CaMKII_slash_tot_autonomous_CaMKII [geometry] <=> CaMKII_slash_tot_autonomous_CaMKII_slash_auton_286_slash_auton_286_cplx [geometry]
   rate = k1 * CaMKII_slash_CaMKII_minus_CaM * CaMKII_slash_tot_autonomous_CaMKII - k2 * CaMKII_slash_tot_autonomous_CaMKII_slash_auton_286_slash_auton_286_cplx
   with k1 = 1.28576e-18 litre^2 10^-6 mole^-1 second^-1, k2 = 1.8e-16 litre second^-1
60. CaMKII_slash_tot_autonomous_CaMKII_slash_auton_286_2: CaMKII_slash_tot_autonomous_CaMKII_slash_auton_286_slash_auton_286_cplx [geometry] => CaMKII_slash_CaMKII_minus_thr286_star__minus_CaM [geometry] + CaMKII_slash_tot_autonomous_CaMKII [geometry]
   rate = k3 * CaMKII_slash_tot_autonomous_CaMKII_slash_auton_286_slash_auton_286_cplx
   with k3 = 4.5e-17 litre second^-1
61. CaMKII_slash_tot_minus_auto_minus_PSD_slash_auton_minus_305_minus_PSD_1: CaMKII_slash_CaMKII_minus_thr286_minus_PSD [geometry_sbo_1_sbc_] + CaMKII_slash_tot_minus_auto_minus_PSD [geometry_sbo_1_sbc_] <=> CaMKII_slash_tot_minus_auto_minus_PSD_slash_auton_minus_305_minus_PSD_slash_auton_minus_305_minus_PSD_cplx [geometry_sbo_1_sbc_]
   rate = k1 * CaMKII_slash_CaMKII_minus_thr286_minus_PSD * CaMKII_slash_tot_minus_auto_minus_PSD - k2 * CaMKII_slash_tot_minus_auto_minus_PSD_slash_auton_minus_305_minus_PSD_slash_auton_minus_305_minus_PSD_cplx
   with k1 = 2.4e-18 litre^2 10^-6 mole^-1 second^-1, k2 = 2.4e-16 litre second^-1
62. CaMKII_slash_tot_minus_auto_minus_PSD_slash_auton_minus_305_minus_PSD_2: CaMKII_slash_tot_minus_auto_minus_PSD_slash_auton_minus_305_minus_PSD_slash_auton_minus_305_minus_PSD_cplx [geometry_sbo_1_sbc_] => CaMKII_slash_CaMKII_star__star__star__minus_PSD [geometry_sbo_1_sbc_] + CaMKII_slash_tot_minus_auto_minus_PSD [geometry_sbo_1_sbc_]
   rate = k3 * CaMKII_slash_tot_minus_auto_minus_PSD_slash_auton_minus_305_minus_PSD_slash_auton_minus_305_minus_PSD_cplx
   with k3 = 6e-17 litre second^-1
63. CaMKII_slash_tot_minus_auto_minus_PSD_slash_auton_minus_286_minus_PSD_1: CaMKII_slash_CaMKII_minus_CaM_minus_PSD [geometry_sbo_1_sbc_] + CaMKII_slash_tot_minus_auto_minus_PSD [geometry_sbo_1_sbc_] <=> CaMKII_slash_tot_minus_auto_minus_PSD_slash_auton_minus_286_minus_PSD_slash_auton_minus_286_minus_PSD_cplx [geometry_sbo_1_sbc_]
   rate = k1 * CaMKII_slash_CaMKII_minus_CaM_minus_PSD * CaMKII_slash_tot_minus_auto_minus_PSD - k2 * CaMKII_slash_tot_minus_auto_minus_PSD_slash_auton_minus_286_minus_PSD_slash_auton_minus_286_minus_PSD_cplx
   with k1 = 1.99998e-19 litre^2 10^-6 mole^-1 second^-1, k2 = 2e-17 litre second^-1
64. CaMKII_slash_tot_minus_auto_minus_PSD_slash_auton_minus_286_minus_PSD_2: CaMKII_slash_tot_minus_auto_minus_PSD_slash_auton_minus_286_minus_PSD_slash_auton_minus_286_minus_PSD_cplx [geometry_sbo_1_sbc_] => CaMKII_slash_CaMKII_minus_thr286_minus_CaM_minus_PSD [geometry_sbo_1_sbc_] + CaMKII_slash_tot_minus_auto_minus_PSD [geometry_sbo_1_sbc_]
   rate = k3 * CaMKII_slash_tot_minus_auto_minus_PSD_slash_auton_minus_286_minus_PSD_slash_auton_minus_286_minus_PSD_cplx
   with k3 = 5e-18 litre second^-1
65. CaMKII_slash_actCaMKII_minus_PSD_slash_CaMKII_1: AMPAR_memb_slash_A845_star__B845_star_ [geometry_sbo_1_sbc_] + CaMKII_slash_actCaMKII_minus_PSD [geometry_sbo_1_sbc_] <=> CaMKII_slash_actCaMKII_minus_PSD_slash_CaMKII_slash_CaMKII_cplx [geometry_sbo_1_sbc_]
   rate = k1 * AMPAR_memb_slash_A845_star__B845_star_ * CaMKII_slash_actCaMKII_minus_PSD - k2 * CaMKII_slash_actCaMKII_minus_PSD_slash_CaMKII_slash_CaMKII_cplx
   with k1 = 2.77776e-19 litre^2 10^-6 mole^-1 second^-1, k2 = 2e-17 litre second^-1
66. CaMKII_slash_actCaMKII_minus_PSD_slash_CaMKII_2: CaMKII_slash_actCaMKII_minus_PSD_slash_CaMKII_slash_CaMKII_cplx [geometry_sbo_1_sbc_] => AMPAR_memb_slash_A831_star_845_star__B845_star_ [geometry_sbo_1_sbc_] + CaMKII_slash_actCaMKII_minus_PSD [geometry_sbo_1_sbc_]
   rate = k3 * CaMKII_slash_actCaMKII_minus_PSD_slash_CaMKII_slash_CaMKII_cplx
   with k3 = 5e-18 litre second^-1
67. CaMKII_slash_actCaMKII_minus_PSD_slash_CaMKII_sbo_1_sbc__1: AMPAR_memb_slash_A_B845_star_ [geometry_sbo_1_sbc_] + CaMKII_slash_actCaMKII_minus_PSD [geometry_sbo_1_sbc_] <=> CaMKII_slash_actCaMKII_minus_PSD_slash_CaMKII_sbo_1_sbc__slash_CaMKII_sbo_1_sbc__cplx [geometry_sbo_1_sbc_]
   rate = k1 * AMPAR_memb_slash_A_B845_star_ * CaMKII_slash_actCaMKII_minus_PSD - k2 * CaMKII_slash_actCaMKII_minus_PSD_slash_CaMKII_sbo_1_sbc__slash_CaMKII_sbo_1_sbc__cplx
   with k1 = 2.77776e-19 litre^2 10^-6 mole^-1 second^-1, k2 = 2e-17 litre second^-1
68. CaMKII_slash_actCaMKII_minus_PSD_slash_CaMKII_sbo_1_sbc__2: CaMKII_slash_actCaMKII_minus_PSD_slash_CaMKII_sbo_1_sbc__slash_CaMKII_sbo_1_sbc__cplx [geometry_sbo_1_sbc_] => AMPAR_memb_slash_A831_star__B845_star_ [geometry_sbo_1_sbc_] + CaMKII_slash_actCaMKII_minus_PSD [geometry_sbo_1_sbc_]
   rate = k3 * CaMKII_slash_actCaMKII_minus_PSD_slash_CaMKII_sbo_1_sbc__slash_CaMKII_sbo_1_sbc__cplx
   with k3 = 5e-18 litre second^-1
69. CaMKII_slash_actCaMKII_minus_PSD_slash_CaMKII_sbo_2_sbc__1: AMPAR_memb_slash_A845_star__B [geometry_sbo_1_sbc_] + CaMKII_slash_actCaMKII_minus_PSD [geometry_sbo_1_sbc_] <=> CaMKII_slash_actCaMKII_minus_PSD_slash_CaMKII_sbo_2_sbc__slash_CaMKII_sbo_2_sbc__cplx [geometry_sbo_1_sbc_]
   rate = k1 * AMPAR_memb_slash_A845_star__B * CaMKII_slash_actCaMKII_minus_PSD - k2 * CaMKII_slash_actCaMKII_minus_PSD_slash_CaMKII_sbo_2_sbc__slash_CaMKII_sbo_2_sbc__cplx
   with k1 = 2.77776e-19 litre^2 10^-6 mole^-1 second^-1, k2 = 2e-17 litre second^-1